DCAF5: pathway-derived functional interactions
Reactome functional interaction network. Organism: Homo sapiens.

- DCAF5 is acted on by [catalysis] COPS2, COPS3, COPS4, COPS5, COPS6, COPS7A, COPS7B, COPS8, GPS1.
- DCAF5 is functionally linked, without direction, to [same complex, shared input] CAND1, CCDC22, COMMD1, NEDD8, UBE2M.
- DCAF5 is functionally linked, without direction, to [same complex] CUL4A, CUL4B, DDB1, RBX1.